MNXR143825: reaction in the MetaNetX namespace

Reaction: H(+) (MNXM1) + allyl alcohol (MNXM3212) + formate (MNXM39) = but-3-enoic acid (MNXM739745) + H2O (WATER)
Mass and charge balanced.
EC numbers: 3.1.1

The same reaction in each source database:
- MetaCyc RXN-12087: vinyl acetate + H2O => allyl alcohol + formate
